GLP2R-SCTR complex
Homo sapiens, CORUM

Functions: G protein-coupled receptor signaling pathway
Cell line: COS cells
Purification: bioluminescence resonance energy transfer
Reference: PMID 18401761

Subunits (2):
- SCTR (secretin receptor): Secretin receptor
- GLP2R (glucagon like peptide 2 receptor): Glucagon-like peptide 2 receptor
